One subsystem of iAM_Pc455, a genome-scale metabolic model of Plasmodium cynomolgi strain B: 6 reactions and 5 genes.
The model file names no subsystems; reactions are grouped by the subsystem or pathway that their identifiers have in BiGG, VMH, KEGG or MetaCyc, so a group may be only a fragment of its pathway.

1. 4-(cytidine 5'-diphospho)-2-C-methyl-D-erythritol kinase, EC 2.7.1.148
   4-(cytidine 5'-diphospho)-2-C-methyl-D-erythritol + ATP → 2-phospho-4-(cytidine 5'-diphospho)-2-C-methyl-D-erythritol + ADP + H+  (chloroplast)
   Genes: PCYB_103980

2. 2-C-methyl-D-erythritol 2,4-cyclodiphosphate synthase, EC 4.6.1.12
   2-phospho-4-(cytidine 5'-diphospho)-2-C-methyl-D-erythritol → 2-C-methyl-D-erythritol 2,4-cyclodiphosphate + CMP  (chloroplast)
   Genes: PCYB_042060

3. Isopentenyl-diphosphate synthase, EC 1.17.1.2
   1-hydroxy-2-methyl-2-(E)-butenyl 4-diphosphate + H+ + NADPH → H2O + Isopentenyl diphosphate + NADP+  (chloroplast)
   Genes: PCYB_021940

4. Dimethylallyl-diphosphate synthase, EC 1.17.1.2
   1-hydroxy-2-methyl-2-(E)-butenyl 4-diphosphate + H+ + NADPH → Dimethylallyl diphosphate + H2O + NADP+  (chloroplast)
   Genes: PCYB_021940

5. 1-deoxy-D-xylulose-5-phosphate synthase, EC 2.2.1.7
   Glyceraldehyde 3-phosphate + H+ + Pyruvate → CO2 + 1-deoxy-D-xylulose 5-phosphate  (chloroplast)
   Genes: PCYB_122560

6. 1-deoxy-D-xylulose-5-phosphate reductoisomerase, EC 1.1.1.267
   1-deoxy-D-xylulose 5-phosphate + H+ + NADPH → 2-C-methyl-D-erythritol 4-phosphate + NADP+  (chloroplast)
   Genes: PCYB_124770

Subsystem: Biosynthesis of steroids